Kinetic measurements of one enzymatic reaction
Arabidopsis thaliana: enzyme, AMT1-1 (P54144). Source: Mechanisms of ammonium transport, accumulation, and retention in ooyctes and yeast cells expressing Arabidopsis AtAMT1;1 (PMID 16806203).
  - forward direction; rate law Michaelis-Menten; recombinant; pH 7.4, 18 °C; concentration(Methylammonium) 0 to 0.01 M, Km(Methylammonium) 0.00067 ± 0.00025 M

Reaction: Methylammonium <-> Methylammonium (SABIO-RK)